ACSF2 (Medium-chain acyl-CoA ligase ACSF2, mitochondrial, Q96CM8), Homo sapiens
============================================================

Lipid metabolism enzyme curated in SwissLipids (SLP:000001145). Curated reactions: 1.

- octanoate + ATP + CoA => octanoyl-CoA + diphosphate + AMP [RHEA:33632]